ATP-sensitive potassium channel opener
KEGG drug group DG01583

Class:
Cardiovascular agent

Members:
D01810  Nicorandil (JP19/USAN/INN)  <JP>
D00294  Diazoxide (JAN/USP/INN)  <JP/US>
D00418  Minoxidil (JAN/USP/INN)  <US>
D05482  Pinacidil (USAN)
D02385  Levcromakalim (USAN/INN)
